Signed pathway graph from BioCarta. Organism: Homo sapiens.

- GTP activates or gives rise to (+) HRAS; GDP
- HRAS activates or gives rise to (+) RAF1; HRAS; GDP
- RAF1 activates or gives rise to (+) MAP2K1
- MAP2K1 activates or gives rise to (+) MAPK3
- MAPK3 activates or gives rise to (+) JUN; MAPK3
- HBXIP inhibits (-) Ca2+; HBX
- HBX activates or gives rise to (+) Ca2+; CREB/CREB
- CGP37157 inhibits (-) Ca2+
- CSNK2A1 inhibits (-) JUN
- AP-1 is a complex of FOS, JUN
- neoral (tn) inhibits (-) Ca2+
- thapsigargin activates or gives rise to (+) Ca2+
- valinomycin activates or gives rise to (+) Ca2+
- BAPTA-AM/Ca ++ is a complex of Ca2+, BAPTA-AM
- CaM/Ca ++ is a complex of CaM, Ca2+
- CaM/Ca ++ activates or gives rise to (+) PYK2/SRC
- PYK2/SRC activates or gives rise to (+) SHC/GRB2/SOS-1
- PYK2/SRC promotes (+) viral genome replication (process)
- SHC/GRB2/SOS-1 activates or gives rise to (+) GDP

Genes (11): CALM3, CSNK2A1, FOS, GRB2, HRAS, JUN, LAMTOR5, MAP2K1, MAPK3, RAF1, SRC

Pathway: calcium signaling by hbx of hepatitis b virus